Organism: Homo sapiens
Category: Metabolite Pathway / Drug Action

Description
Heparin (also named unfractionated heparin or Clexane) is an anticoagulant medication. The main mechanism of heparin is acting on increasing the rate of antithrombin-related neutralization of coagulation factors for certain activated type. More specifically, heparin will bind to the antithrombin III (AT) that make antithrombin III changing to its activated form. Activated antithrombin III will inactive prothrombin and factor Xa (also other proteases).

Steps
1. Coagulation factor V (F5) => Coagulation factor V (F5) (the change is not specified); catalysed by Prothrombin (F2); EC 3.4.21.5; in Extracellular Space
2. Coagulation factor VIII (F8) => Coagulation factor VIII (F8) (the change is not specified); catalysed by Prothrombin (F2); EC 3.4.21.5; in Extracellular Space
3. Coagulation factor X (F10) => Coagulation factor X (F10) (the change is not specified); catalysed by Tenase complex (F8, F9), Tissue factor:Coagulation factor VIIa (F7, F3); EC 3.4.21.22; in Extracellular Space
4. Prothrombin (F2) => Prothrombin (F2) (the change is not specified); in Extracellular Space
5. Coagulation factor XI (F11) => Coagulation factor XI (F11) (the change is not specified); catalysed by Coagulation factor XII (F12); EC 3.4.21.38
6. Coagulation factor IX (F9) => Coagulation factor IX (F9) (the change is not specified); catalysed by Coagulation factor XI (F11); EC 3.4.21.27; in Extracellular Space
7. Plasminogen (PLG) => Plasminogen (PLG) (the change is not specified); catalysed by Tissue-type plasminogen activator (PLAT); EC 3.4.21.68; in Extracellular Space
8. Fibrinogen (FGA, FGB, FGG) => Fibrin (loose) (FGA, FGB, FGG); catalysed by Prothrombin (F2); EC 3.4.21.5; in Extracellular Space
9. Fibrin (loose) (FGA, FGB, FGG) => Fibrin (mesh) (FGA, FGB, FGG); catalysed by Coagulation factor XIIIa (F13B, F13A1); EC 2.3.2.13; in Extracellular Space
10. Fibrin (mesh) (FGA, FGB, FGG) => Fibrin degradation products (FGA, FGB, FGG); catalysed by Plasminogen (PLG); EC 3.4.21.7; in Extracellular Space
11. Precursors of Prothrombin and coagulation factors VII, IX, ad X (F2) => Prothrombin and coagulation factors VII, IX and X (F2); catalysed by Vitamin K-dependent gamma-carboxylase (GGCX); EC 4.1.1.90; in Extracellular Space
12. Transport: Prothrombin and coagulation factors VII, IX and X (F2) => Prothrombin and coagulation factors VII, IX and X (F2)
13. Vitamin K1 2,3-epoxide => Reduced Vitamin K (phylloquinone); catalysed by Vitamin K epoxide reductase complex subunit 1 (VKORC1); EC 1.1.4.1
14. Reduced Vitamin K (phylloquinone) => Vitamin K1 2,3-epoxide; catalysed by Vitamin K-dependent gamma-carboxylase (GGCX); EC 4.1.1.90

Regulation
Activation (+): Collagen alpha-1(I) chain (COL1A1) [Extracellular Space]; Coagulation factor XII (F12) [Extracellular Space]; XII activated to XIIa by Collagen
Activation (+): Coagulation factor XII (F12) [Extracellular Space]; XII activated to XIIa by Plasma kallikrein; Plasma kallikrein (KLKB1) [Extracellular Space]
Activation (+): Coagulation factor XII (F12) [Extracellular Space]; Plasma prekallikrein activated to Plasma kallikrein by XIIa; Plasma kallikrein (KLKB1) [Extracellular Space]; Plasma kallikrein (KLKB1)
Activation (+): Heparin [Extracellular Space]; Antithrombin-III (SERPINC1) [Extracellular Space]; Heparin activation of Antithrombin-III
Activation (+): Coagulation factor XIII B chain (F13B); Coagulation factor XIIIa (F13B, F13A1); Coagulation factor XIII A chain (F13A1); Coagulation factor XIII A and B activate to Coagulation factor XIIIa
Activation (+): Tissue factor:Coagulation factor VIIa (F7, F3); Coagulation factor VII (F7); Tissue factor (F3); Activate Coagulatin factor VII to VIIa by binding to Tissue Factor

Linked pathways
XII activated to XIIa by Collagen; XII activated to XIIa by Plasma kallikrein; Plasma prekallikrein activated to Plasma kallikrein by XIIa; Activate Coagulatin factor VII to VIIa by binding to Tissue Factor; Coagulation factor XIII A and B activate to Coagulation factor XIIIa; Heparin activation of Antithrombin-III

Proteins
Coagulation factor V (F5, P12259); Antithrombin-III (SERPINC1, P01008); Fibrinogen gamma chain (FGG, P02679); Coagulation factor VIII (F8, P00451); Coagulation factor IX (F9, P00740); Tissue factor (F3, P13726); Collagen alpha-1(I) chain (COL1A1, P02452); Plasminogen (PLG, P00747); Coagulation factor X (F10, P00742); Vitamin K epoxide reductase complex subunit 1 (VKORC1, Q9BQB6); Coagulation factor VII (F7, P08709); Coagulation factor XII (F12, P00748); Coagulation factor XIII A chain (F13A1, P00488); Precursors of Prothrombin and coagulation factors VII, IX, ad X (F2, P00734); Prothrombin and coagulation factors VII, IX and X (F2, P00734); Coagulation factor XI (F11, P03951); Prothrombin (F2, P00734); Plasma kallikrein (KLKB1, P03952); Tissue-type plasminogen activator (PLAT, P00750); Coagulation factor XIII B chain (F13B, P05160); Fibrinogen alpha chain (FGA, P02671); Fibrinogen beta chain (FGB, P02675); Vitamin K-dependent gamma-carboxylase (GGCX, P38435)

Metabolites
Heparin; Reduced Vitamin K (phylloquinone); Vitamin K1 2,3-epoxide

References
PMID 18520712, PMID 12173205, PMID 6298709, PMID 6572945, PMID 8476848, PMID 2888762, PMID 15372022, PMID 3754331, PMID 9443882, PMID 2843432, PMID 2339700, PMID 3521732, PMID 11031105, PMID 14702039, PMID 6959130

Pathway: Heparin. (SMP0000274, PW000296)